Curated chemical-gene interactions, Comparative Toxicogenomics Database (part 5 of 7)
Organism: Homo sapiens

- Acetylcysteine inhibits the reaction [the compound results in decreased cellular metabolic process], in A549 Cells (PMID 33592258)
- aspirin eugenol ester inhibits the reaction [the compound results in decreased cellular metabolic process], in A549 Cells (PMID 33592258)
- Celecoxib inhibits the reaction [the compound results in decreased cellular metabolic process], in Neurons, Cell Line, Tumor (PMID 33160981)
- Deferoxamine inhibits the reaction [the compound results in decreased cellular metabolic process], in A549 Cells (PMID 37507096)
- DNAJC3 protein inhibits the reaction [the compound results in decreased cellular metabolic process], in Neurons, Cell Line, Tumor (PMID 31966674)
- fasudil inhibits the reaction [the compound results in decreased cellular metabolic process], in Lung, Microvessels, Endothelial Cells (PMID 30088170)
- ferrostatin-1 inhibits the reaction [the compound results in decreased cellular metabolic process], in A549 Cells (PMID 37507096)
- HFE protein alternative form affects the reaction [the compound results in decreased cellular metabolic process], in Neurons, Cell Line, Tumor (PMID 32540480)
- liproxstatin-1 inhibits the reaction [the compound results in decreased cellular metabolic process], in A549 Cells (PMID 37507096)
- [Lithium Chloride results in increased abundance of Lithium] inhibits the reaction [the compound results in decreased cellular metabolic process], in Neurons, Cell Line, Tumor (PMID 26074776)
- MIR34A mRNA inhibits the reaction [[Lithium Chloride results in increased abundance of Lithium] inhibits the reaction [the compound results in decreased cellular metabolic process]], in Neurons, Cell Line, Tumor (PMID 26074776)
- naringenin inhibits the reaction [the compound results in decreased cellular metabolic process], in Neurons, Cell Line, Tumor (PMID 34655599)
- NFE2L2 protein affects the reaction [[Lithium Chloride results in increased abundance of Lithium] inhibits the reaction [the compound results in decreased cellular metabolic process]], in Neurons, Cell Line, Tumor (PMID 26074776)
- [Nitrofurantoin affects the susceptibility to the compound] which affects cellular metabolic process, in Hepatocytes, Cells, Cultured (PMID 34021431)
- oren gedoku to inhibits the reaction [the compound results in decreased cellular metabolic process], in Neurons, Cell Line, Tumor (PMID 33383311)
- the compound results in decreased cellular metabolic process, in Fetal Blood, Neural Stem Cells, Cells, Cultured (PMID 31400064)
- the compound results in decreased cellular metabolic process, in Neurons, Cell Line, Tumor (PMID 26074776, 31311324, 31966674)
- the compound results in decreased cellular metabolic process, in A549 Cells (PMID 30419666, 33592258, 35430322)
- the compound results in decreased cellular metabolic process, in Lung, Microvessels, Endothelial Cells (PMID 30088170)
- the compound results in decreased cellular metabolic process, in HEK293 Cells (PMID 31311324)
- the compound results in decreased cellular metabolic process, in Cerebral Cortex, Neurons, Cells, Cultured (PMID 26447207)
- the compound results in decreased cellular metabolic process, in Myoblasts, Cells, Cultured (PMID 22108603)
- the compound results in decreased cellular metabolic process, in Muscle Fibers, Skeletal, Cells, Cultured (PMID 22108603)
- the compound results in decreased cellular metabolic process, in Lung, Fibroblasts, Cell Line (PMID 33737140)
- the compound results in decreased cellular metabolic process, in Hepatocytes, Cells, Cultured (PMID 34021431)
- the compound results in decreased cellular metabolic process, in Hepatocytes, Spheroids, Cellular (PMID 34681664)
- the compound results in decreased cellular metabolic process, in Kidney Tubules, Proximal, Cell Line, Transformed (PMID 39059605)
- [the compound results in decreased cellular metabolic process] which results in decreased abundance of Adenosine Triphosphate, in Hepatocytes, Spheroids, Cellular (PMID 34681664)
- the compound results in increased cellular metabolic process, in Embryo, Mammalian, Lung, Cell Line (PMID 34580234)
- Phloretin inhibits the reaction [SYT1 protein inhibits the reaction [the compound results in decreased cellular metabolic process]], in Kidney Tubules, Proximal, Cell Line, Transformed (PMID 39059605)
- PRDX6 protein inhibits the reaction [the compound results in decreased cellular metabolic process], in Cerebral Cortex, Neurons, Cells, Cultured (PMID 26447207)
- PRDX6 protein inhibits the reaction [the compound results in decreased cellular metabolic process], in Hippocampus, Cell Line, Transformed (PMID 26447207)
- SB 203580 inhibits the reaction [the compound results in decreased cellular metabolic process], in A549 Cells (PMID 33592258)
- Simvastatin inhibits the reaction [the compound results in decreased cellular metabolic process], in Neurons, Cell Line, Tumor (PMID 31311324)
- SYT1 protein inhibits the reaction [the compound results in decreased cellular metabolic process], in Kidney Tubules, Proximal, Cell Line, Transformed (PMID 39059605)
- THBS1 protein affects the reaction [the compound results in decreased cellular metabolic process], in A549 Cells (PMID 30419666)
- tricarbonylchloro(glycinato)ruthenium(II) inhibits the reaction [the compound results in decreased cellular metabolic process], in Lung, Fibroblasts, Cell Line (PMID 33737140)
- 7-nitroindazole inhibits the reaction [the compound results in increased cellular response to DNA damage stimulus], in Neurons, Cell Line, Tumor (PMID 19526292)
- the compound results in increased cellular response to DNA damage stimulus, in Neurons, Cell Line, Tumor (PMID 19526292)
- Phloretin inhibits the reaction [[SYT1 protein affects cellular response to paraquat] which results in increased export of the compound], in Kidney Tubules, Proximal, Cell Line, Transformed (PMID 39059605)
- [SYT1 protein affects cellular response to paraquat] which results in increased export of the compound, in Kidney Tubules, Proximal, Cell Line, Transformed (PMID 39059605)
- [SYT1 protein affects the susceptibility to the compound] which affects cellular response to paraquat, in A549 Cells (PMID 35430322)
- the compound results in increased cellular senescence, in Dermis, Fibroblasts, Cells, Cultured (PMID 22982048)
- the compound affects cell volume homeostasis, in Brain, Astrocytes, Cell Line, Tumor (PMID 30280190)
- SCG3 protein affects the reaction [the compound affects cell volume homeostasis], in Brain, Astrocytes, Cell Line, Tumor (PMID 30280190)
- the compound results in increased collagen biosynthetic process, in A549 Cells (PMID 29495171)
- the compound results in increased cytolysis, in Dendritic Cells (PMID 34097952)
- Deferoxamine inhibits the reaction [[the compound results in increased detection of oxidative stress] which results in decreased abundance of Glutathione], in A549 Cells (PMID 37507096)
- Deferoxamine inhibits the reaction [[the compound results in increased detection of oxidative stress] which results in increased abundance of Glutathione Disulfide], in A549 Cells (PMID 37507096)
- Deferoxamine inhibits the reaction [[the compound results in increased detection of oxidative stress] which results in increased abundance of Malondialdehyde], in A549 Cells (PMID 37507096)
- Deferoxamine inhibits the reaction [[the compound results in increased detection of oxidative stress] which results in increased abundance of Reactive Oxygen Species], in A549 Cells (PMID 37507096)
- ferrostatin-1 inhibits the reaction [[the compound results in increased detection of oxidative stress] which results in decreased abundance of Glutathione], in A549 Cells (PMID 37507096)
- ferrostatin-1 inhibits the reaction [[the compound results in increased detection of oxidative stress] which results in increased abundance of Glutathione Disulfide], in A549 Cells (PMID 37507096)
- ferrostatin-1 inhibits the reaction [[the compound results in increased detection of oxidative stress] which results in increased abundance of Malondialdehyde], in A549 Cells (PMID 37507096)
- ferrostatin-1 inhibits the reaction [[the compound results in increased detection of oxidative stress] which results in increased abundance of Reactive Oxygen Species], in A549 Cells (PMID 37507096)
- liproxstatin-1 inhibits the reaction [[the compound results in increased detection of oxidative stress] which results in decreased abundance of Glutathione], in A549 Cells (PMID 37507096)
- liproxstatin-1 inhibits the reaction [[the compound results in increased detection of oxidative stress] which results in increased abundance of Glutathione Disulfide], in A549 Cells (PMID 37507096)
- liproxstatin-1 inhibits the reaction [[the compound results in increased detection of oxidative stress] which results in increased abundance of Malondialdehyde], in A549 Cells (PMID 37507096)
- liproxstatin-1 inhibits the reaction [[the compound results in increased detection of oxidative stress] which results in increased abundance of Reactive Oxygen Species], in A549 Cells (PMID 37507096)
- NFE2L2 protein inhibits the reaction [[the compound results in increased detection of oxidative stress] which results in decreased abundance of Glutathione], in A549 Cells (PMID 37507096)
- NFE2L2 protein inhibits the reaction [[the compound results in increased detection of oxidative stress] which results in increased abundance of Glutathione Disulfide], in A549 Cells (PMID 37507096)
- NFE2L2 protein inhibits the reaction [[the compound results in increased detection of oxidative stress] which results in increased abundance of Malondialdehyde], in A549 Cells (PMID 37507096)
- NFE2L2 protein inhibits the reaction [[the compound results in increased detection of oxidative stress] which results in increased abundance of Reactive Oxygen Species], in A549 Cells (PMID 37507096)
- the compound results in increased detection of oxidative stress, in A549 Cells (PMID 37507096)
- [the compound results in increased detection of oxidative stress] which results in decreased abundance of Glutathione, in A549 Cells (PMID 37507096)
- [the compound results in increased detection of oxidative stress] which results in increased abundance of Glutathione Disulfide, in A549 Cells (PMID 37507096)
- [the compound results in increased detection of oxidative stress] which results in increased abundance of Malondialdehyde, in A549 Cells (PMID 37507096)
- [the compound results in increased detection of oxidative stress] which results in increased abundance of Reactive Oxygen Species, in A549 Cells (PMID 37507096)
- the compound results in increased DNA modification, in Prostate, Cell Line, Tumor (PMID 26468117)
- [the compound results in increased DNA modification] which results in increased abundance of 8-Hydroxy-2'-Deoxyguanosine, in Prostate, Cell Line, Tumor (PMID 26468117)
- the compound results in increased epithelial to mesenchymal transition, in A549 Cells (PMID 34364922)
- [the compound results in increased epithelial to mesenchymal transition] which results in decreased expression of ACTA2 mRNA, in A549 Cells (PMID 34364922)
- [the compound results in increased epithelial to mesenchymal transition] which results in decreased expression of ACTA2 protein, in A549 Cells (PMID 34364922)
- [the compound results in increased epithelial to mesenchymal transition] which results in increased expression of CDH1 mRNA, in A549 Cells (PMID 34364922)
- [the compound results in increased epithelial to mesenchymal transition] which results in increased expression of CDH1 protein, in A549 Cells (PMID 34364922)
- [the compound results in increased epithelial to mesenchymal transition] which results in increased expression of MMP2 mRNA, in A549 Cells (PMID 34364922)
- [the compound results in increased epithelial to mesenchymal transition] which results in increased expression of MMP2 protein, in A549 Cells (PMID 34364922)
- [the compound results in increased epithelial to mesenchymal transition] which results in increased wound healing, spreading of cells, in A549 Cells (PMID 34364922)
- the compound affects extracellular vesicle biogenesis, in Brain, Microvessels, Endothelial Cells, Extracellular Vesicles (PMID 34064677)
- Deferoxamine inhibits the reaction [[the compound co-treated with Maneb] results in increased ferroptosis], in Dopaminergic Neurons, Cell Line, Tumor (PMID 30797899)
- ferrostatin-1 inhibits the reaction [Hydrogen Peroxide promotes the reaction [[the compound co-treated with Maneb] results in increased ferroptosis]], in Dopaminergic Neurons, Cell Line, Tumor (PMID 30797899)
- ferrostatin-1 inhibits the reaction [[the compound co-treated with Maneb] results in increased ferroptosis], in Dopaminergic Neurons, Cell Line, Tumor (PMID 30797899)
- ferrostatin-1 inhibits the reaction [Tetradecanoylphorbol Acetate promotes the reaction [[the compound co-treated with Maneb] results in increased ferroptosis]], in Dopaminergic Neurons, Cell Line, Tumor (PMID 30797899)
- ferrous chloride promotes the reaction [[the compound co-treated with Maneb] results in increased ferroptosis], in Dopaminergic Neurons, Cell Line, Tumor (PMID 30797899)
- Hydrogen Peroxide promotes the reaction [[the compound co-treated with Maneb] results in increased ferroptosis], in Dopaminergic Neurons, Cell Line, Tumor (PMID 30797899)
- liproxstatin-1 inhibits the reaction [[the compound co-treated with Maneb] results in increased ferroptosis], in Dopaminergic Neurons, Cell Line, Tumor (PMID 30797899)
- [the compound co-treated with Maneb] results in increased ferroptosis, in Dopaminergic Neurons, Cell Line, Tumor (PMID 30797899)
- the compound results in increased ferroptosis, in A549 Cells (PMID 37507096)
- Tetradecanoylphorbol Acetate promotes the reaction [[the compound co-treated with Maneb] results in increased ferroptosis], in Dopaminergic Neurons, Cell Line, Tumor (PMID 30797899)
- ADIPOQ protein inhibits the reaction [the compound results in increased fibroblast activation], in Lung, Fibroblasts, Cells, Cultured (PMID 25945502)
- the compound results in increased fibroblast activation, in Lung, Fibroblasts, Cells, Cultured (PMID 25945502)
- 2-(4-morpholinyl)-8-phenyl-4H-1-benzopyran-4-one affects the reaction [ARL6IP5 protein affects the reaction [the compound affects glutathione biosynthetic process]], in Neurons, Cell Line, Tumor (PMID 28428137)
- acetovanillone inhibits the reaction [[the compound co-treated with Maneb] results in decreased glutathione biosynthetic process], in Dopaminergic Neurons, Cell Line, Tumor (PMID 30797899)
- ARL6IP5 protein affects the reaction [the compound affects glutathione biosynthetic process], in Neurons, Cell Line, Tumor (PMID 28428137)
- diphenyleneiodonium inhibits the reaction [[the compound co-treated with Maneb] results in decreased glutathione biosynthetic process], in Dopaminergic Neurons, Cell Line, Tumor (PMID 30797899)
- Ellagic Acid inhibits the reaction [the compound results in decreased glutathione biosynthetic process], in Lung, Cell Line, Tumor (PMID 23546295)
- the compound affects glutathione biosynthetic process, in Neurons, Cell Line, Tumor (PMID 28428137)
- [the compound co-treated with Maneb] results in decreased glutathione biosynthetic process, in Dopaminergic Neurons, Cell Line, Tumor (PMID 30797899)
- the compound results in decreased glutathione biosynthetic process, in Lung, Cell Line, Tumor (PMID 22996356, 23546295)
- U 0126 affects the reaction [ARL6IP5 protein affects the reaction [the compound affects glutathione biosynthetic process]], in Neurons, Cell Line, Tumor (PMID 28428137)
- GHRL protein inhibits the reaction [the compound results in increased glutathione metabolic process], in A549 Cells (PMID 31381934)
- GHRL protein inhibits the reaction [[the compound results in increased glutathione metabolic process] which results in decreased abundance of Glutathione], in A549 Cells (PMID 31381934)
- [Nitrofurantoin affects the susceptibility to the compound] which affects glutathione metabolic process, in Hep G2 Cells, Intracellular Space (PMID 34021431)
- [[Nitrofurantoin affects the susceptibility to the compound] which affects glutathione metabolic process] which affects the abundance of Glutathione, in Hep G2 Cells, Intracellular Space (PMID 34021431)
- [[Nitrofurantoin affects the susceptibility to the compound] which affects glutathione metabolic process] which affects the abundance of Glutathione, in Hepatocytes, Cells, Cultured, Intracellular Space (PMID 34021431)
- the compound affects glutathione metabolic process, in Hepatocytes, Cells, Cultured, Intracellular Space (PMID 34021431)
- [the compound affects glutathione metabolic process] which results in decreased abundance of Glutathione, in Hepatocytes, Cells, Cultured, Intracellular Space (PMID 34021431)
- the compound results in increased glutathione metabolic process, in A549 Cells (PMID 31381934)
- [the compound results in increased glutathione metabolic process] which results in decreased abundance of Glutathione, in A549 Cells (PMID 31381934)
- 2-(4-morpholinyl)-8-phenyl-4H-1-benzopyran-4-one affects the reaction [ARL6IP5 protein affects the reaction [the compound affects glutathione peroxidase activity]], in Neurons, Cell Line, Tumor (PMID 28428137)
- ARL6IP5 protein affects the reaction [the compound affects glutathione peroxidase activity], in Neurons, Cell Line, Tumor (PMID 28428137)
- the compound affects glutathione peroxidase activity, in Neurons, Cell Line, Tumor (PMID 28428137)
- U 0126 affects the reaction [ARL6IP5 protein affects the reaction [the compound affects glutathione peroxidase activity]], in Neurons, Cell Line, Tumor (PMID 28428137)
- Ellagic Acid inhibits the reaction [the compound results in increased lactate dehydrogenase activity], in Lung, Cell Line, Tumor (PMID 23546295)
- [Nitrofurantoin affects the susceptibility to the compound] which affects lactate dehydrogenase activity, in Hep G2 Cells, Extracellular Space (PMID 34021431)
- [the compound co-treated with Maneb] results in increased lactate dehydrogenase activity, in Dopaminergic Neurons, Cell Line, Tumor, Extracellular Space (PMID 30797899)
- the compound results in increased lactate dehydrogenase activity, in Bronchi, Cell Line, Transformed (PMID 23649336)
- the compound results in increased lactate dehydrogenase activity, in Lung, Cell Line, Tumor (PMID 23546295)
- the compound results in increased lactate dehydrogenase activity, in Neurons, Cell Line, Tumor, Extracellular Fluid (PMID 32306690)
- Thioctic Acid inhibits the reaction [the compound results in increased lactate dehydrogenase activity], in Bronchi, Cell Line, Transformed (PMID 23649336)
- acetovanillone inhibits the reaction [[the compound co-treated with Maneb] results in increased lipid catabolic process], in Dopaminergic Neurons, Cell Line, Tumor (PMID 30797899)
- Ascorbic Acid inhibits the reaction [[the compound affects lipid catabolic process] which results in increased abundance of Malondialdehyde], in A549 Cells (PMID 33592258)
- aspirin eugenol ester inhibits the reaction [[the compound affects lipid catabolic process] which results in increased abundance of Malondialdehyde], in A549 Cells (PMID 33592258)
- diphenyleneiodonium inhibits the reaction [[the compound co-treated with Maneb] results in increased lipid catabolic process], in Dopaminergic Neurons, Cell Line, Tumor (PMID 30797899)
- Ellagic Acid inhibits the reaction [the compound results in increased lipid catabolic process], in Lung, Cell Line, Tumor (PMID 23546295)
- kaempferol inhibits the reaction [the compound results in increased lipid catabolic process], in Bronchi, Epithelial Cells, Cell Line, Transformed (PMID 25177032)
- [Mifepristone co-treated with NFE2L2 protein] inhibits the reaction [the compound results in increased lipid catabolic process], in Lung, Cell Line, Tumor (PMID 22736252)
- N-(2-(2-methoxy-6H-dipyrido(2,3-a-3,2-e)pyrrolizin-11-yl)ethyl)-2-furamide inhibits the reaction [the compound results in increased lipid catabolic process], in Astrocytes, Cell Line, Tumor (PMID 22289031)
- the compound affects lipid catabolic process, in A549 Cells (PMID 33592258)
- [the compound affects lipid catabolic process] which results in increased abundance of Malondialdehyde, in A549 Cells (PMID 33592258)
- [the compound co-treated with Maneb] results in increased lipid catabolic process, in Dopaminergic Neurons, Cell Line, Tumor (PMID 30797899)
- the compound results in increased lipid catabolic process, in Bronchi, Epithelial Cells, Cell Line, Transformed (PMID 25177032)
- the compound results in increased lipid catabolic process, in Bronchi, Cell Line, Transformed (PMID 23649336)
- the compound results in increased lipid catabolic process, in Lung, Cell Line, Tumor (PMID 22736252, 23546295)
- the compound results in increased lipid catabolic process, in Astrocytes, Cell Line, Tumor (PMID 22289031)
- the compound results in increased lipid catabolic process, in Foreskin, Fibroblasts, Cell Line (PMID 30243747)
- Plant Extracts inhibits the reaction [the compound results in increased lipid catabolic process], in Foreskin, Fibroblasts, Cell Line (PMID 30243747)
- Thioctic Acid inhibits the reaction [the compound results in increased lipid catabolic process], in Bronchi, Cell Line, Transformed (PMID 23649336)
- Acetylcysteine inhibits the reaction [the compound results in increased lipid oxidation], in Lymphocytes (PMID 32527420)
- Acetylcysteine inhibits the reaction [[the compound results in increased lipid oxidation] which results in increased abundance of Thiobarbituric Acid Reactive Substances], in Lymphocytes (PMID 32527420)
- Emulsions promotes the reaction [Quercetin inhibits the reaction [the compound results in increased lipid oxidation]], in Lymphocytes (PMID 32527420)
- Emulsions promotes the reaction [Quercetin inhibits the reaction [[the compound results in increased lipid oxidation] which results in increased abundance of Thiobarbituric Acid Reactive Substances]], in Lymphocytes (PMID 32527420)
- GHRL protein inhibits the reaction [the compound results in increased lipid oxidation], in A549 Cells (PMID 31381934)
- GHRL protein inhibits the reaction [[the compound results in increased lipid oxidation] which results in increased abundance of Malondialdehyde], in A549 Cells (PMID 31381934)
- MFN2 inhibits the reaction [the compound results in increased lipid oxidation], in Substantia Nigra (PMID 28215578)
- MFN2 inhibits the reaction [[the compound results in increased lipid oxidation] which results in increased abundance of 4-hydroxy-2-nonenal], in Substantia Nigra (PMID 28215578)
- MT2A protein affects the reaction [[the compound affects lipid oxidation] which results in decreased abundance of Malondialdehyde], in Brain (PMID 34623211)
- the compound results in increased lipid oxidation, in Neural Stem Cells, Cell Line, Tumor, Submitochondrial Particles (PMID 26686574)
- the compound results in increased lipid oxidation, in Neural Stem Cells, Cell Line (PMID 26649146)
- the compound results in increased lipid oxidation, in A549 Cells (PMID 31381934)
- the compound results in increased lipid oxidation, in Keratinocytes, Cell Line (PMID 31385236)
- the compound results in increased lipid oxidation, in Lymphocytes (PMID 32527420)
- [the compound results in increased lipid oxidation] which results in increased abundance of Malondialdehyde, in Neural Stem Cells, Cell Line, Tumor, Submitochondrial Particles (PMID 26686574)
- [the compound results in increased lipid oxidation] which results in increased abundance of Malondialdehyde, in Neural Stem Cells, Cell Line (PMID 26649146)
- [the compound results in increased lipid oxidation] which results in increased abundance of Malondialdehyde, in A549 Cells (PMID 31381934)
- [the compound results in increased lipid oxidation] which results in increased abundance of Thiobarbituric Acid Reactive Substances, in Keratinocytes, Cell Line (PMID 31385236)
- [the compound results in increased lipid oxidation] which results in increased abundance of Thiobarbituric Acid Reactive Substances, in Lymphocytes (PMID 32527420)
- Quercetin inhibits the reaction [the compound results in increased lipid oxidation], in Lymphocytes (PMID 32527420)
- Quercetin inhibits the reaction [[the compound results in increased lipid oxidation] which results in increased abundance of Thiobarbituric Acid Reactive Substances], in Lymphocytes (PMID 32527420)
- salvin inhibits the reaction [the compound results in increased lipid oxidation], in Neural Stem Cells, Cell Line, Tumor, Submitochondrial Particles (PMID 26686574)
- salvin inhibits the reaction [[the compound results in increased lipid oxidation] which results in increased abundance of Malondialdehyde], in Neural Stem Cells, Cell Line, Tumor, Submitochondrial Particles (PMID 26686574)
- APOD protein inhibits the reaction [the compound results in increased lysosomal lumen pH elevation], in Astrocytes, Cell Line, Tumor (PMID 28182653)
- APOD protein inhibits the reaction [the compound results in increased lysosomal lumen pH elevation], in Neural Stem Cells, Cell Line, Tumor (PMID 28182653)
- APOD protein inhibits the reaction [the compound results in increased lysosomal lumen pH elevation], in HEK293 Cells (PMID 28182653)
- the compound results in increased lysosomal lumen pH elevation, in Astrocytes, Cell Line, Tumor (PMID 28182653)
- the compound results in increased lysosomal lumen pH elevation, in Neural Stem Cells, Cell Line, Tumor (PMID 28182653)
- the compound results in increased lysosomal lumen pH elevation, in HEK293 Cells (PMID 28182653)
- Acetylcysteine inhibits the reaction [the compound results in decreased lysosomal membrane organization], in Lymphocytes (PMID 32527420)
- Emulsions promotes the reaction [Quercetin inhibits the reaction [the compound results in decreased lysosomal membrane organization]], in Lymphocytes (PMID 32527420)
- the compound results in decreased lysosomal membrane organization, in Lymphocytes (PMID 32527420)
- Quercetin inhibits the reaction [the compound results in decreased lysosomal membrane organization], in Lymphocytes (PMID 32527420)
- ATG5 protein affects the reaction [the compound results in increased lysosome organization], in Dermis, Fibroblasts, Cells, Cultured (PMID 22982048)
- ATG5 protein affects the reaction [[the compound results in increased lysosome organization] which results in increased abundance of Lipofuscin], in Dermis, Fibroblasts, Cells, Cultured (PMID 22982048)
- the compound results in increased lysosome organization, in Dermis, Fibroblasts, Cells, Cultured (PMID 22982048)
- [the compound results in increased lysosome organization] which affects the localization of Lipofuscin, in Dermis, Fibroblasts, Cells, Cultured (PMID 22982048)
- naringenin inhibits the reaction [the compound results in increased mitochondrial depolarization], in Neurons, Cell Line, Tumor, Mitochondria (PMID 34655599)
- the compound results in increased mitochondrial depolarization, in Neurons, Cell Line, Tumor, Mitochondria (PMID 34655599)
- oren gedoku to inhibits the reaction [the compound results in increased mitophagy], in Neurons, Cell Line, Tumor (PMID 33383311)
- the compound results in increased mitophagy, in A549 Cells (PMID 30144575)
- the compound results in increased mitophagy, in Neurons, Cell Line, Tumor (PMID 33383311)
- PRKN protein promotes the reaction [the compound results in increased mitophagy], in A549 Cells (PMID 30144575)
- betadex analog promotes the reaction [ferulic acid inhibits the reaction [the compound results in increased negative regulation of catalase activity]], in Lung, Fibroblasts, Cell Line (PMID 37615264)
- ferulic acid inhibits the reaction [the compound results in increased negative regulation of catalase activity], in Lung, Fibroblasts, Cell Line (PMID 37615264)
- the compound results in increased negative regulation of catalase activity, in Lung, Fibroblasts, Cell Line (PMID 37615264)
- Acetylcysteine inhibits the reaction [the compound results in increased negative regulation of cell population proliferation], in A549 Cells (PMID 31381934)
- GHRL protein inhibits the reaction [the compound results in increased negative regulation of cell population proliferation], in A549 Cells (PMID 31381934)
- Mn(III) 5,10,15,20-tetrakis(N-methylpyridinium-2-yl)porphyrin inhibits the reaction [the compound results in increased negative regulation of cell population proliferation], in A549 Cells (PMID 30185695)

Compound: Paraquat (MeSH D010269)
